RWE prevents VEGF production by disruption of VEGF-R2 activation
Red Wine Extract Inhibits VEGF Secretion and Its Signaling Pathway in Retinal ARPE-19 Cells to Potentially Disrupt AMD. Clarisse Cornebise, et al. Molecules. 2020 Dec;25(23):5564. PMC7731402, Figure 7

RWE prevents VEGF production by disruption of VEGF-R2 activation. RWE decreases the phosphorylation of VEGF-R2 (P-VEGF-R2) and subsequently prevents the phosphorylation of MEK (P-MEK) and ERK 1/2 (P-ERK 1/2) in human retinal cells ARPE-19.

Possible Homo sapiens genes, matched automatically to the figure's text: VEGFD, VEGFB, PGF, VEGFA, VEGFC, KDR, MAP2K1, MAP2K2, MAPK3, MAPK1
